KNCN (Homo sapiens): relations recorded in Comparative Toxicogenomics Database

KNCN is affected by 2-palmitoylglycerol [PMID 37199045]; Resveratrol [PMID 23557933]; benzo[a]pyrene [PMID 27901495]; paracetamol [PMID 22230336].